EC 2.7.12.2: mitogen-activated protein kinase kinase (BRENDA) (part 2 of 10)

Protein (continued):
- MKK6 (A9UK00) (MKK6a; the fish does not possess a MKK3 gene); Salmo salar [Hansen 2008]
- MKK9 (Q9FX43); Arabidopsis thaliana [Luo 2017]
- OsI_10584 (A2XE35), A3FK65, A5A544, MKK4 (I3RJI6), Q0Z7Z4; Oryza sativa Indica Group [Wankhede 2013]
- OsI_10584 (A2XE35), A3FK65, Q0MSI2, Q0Z7Z4, MKK1 (Q5QN75) (OsI_10584 (A2XE35): MAPKK 10-2; cv. japonica and indica, var. Pusa Basmati 1, MAP kinase kinase isozyme MAPKK 10-2; A3FK65: MAPKK 3; cv. japonica and indica, var. Pusa Basmati 1, MAP kinase kinase isozyme MAPKK 3; Q0MSI2: MAPKK 4, fragment; cv. japonica and indica, var. Pusa Basmati 1, MAP kinase kinase isozyme MAPKK 4; Q0Z7Z4: MAPKK 6; cv. japonica and indica, var. Pusa Basmati 1, MAP kinase kinase isozyme MAPKK 6; MKK1 (Q5QN75): MAPKK 1; cv. japonica and indica, var. Pusa Basmati 1, MAP kinase kinase isozyme MAPKK 1); Oryza sativa [Kumar 2008]
- Pak2 (Q64303); Rattus norvegicus [Teo 1995]
- PAK5 (Q9P286); Homo sapiens [Nagase 1999]
- PBS2 (P08018); Saccharomyces cerevisiae [Brewster 1993, Boguslawski 1987, Cziepluch 1996, Maeda 1995]
- Q0DWY3 (cvs. SF43 and Nipponbare); Oryza sativa Japonica Group [Duan 2014]
- Q0Z7Z4; Oryza sativa Indica Group [Kumar 2014]
- Q0Z7Z4 (var. Pusa Basmati-1); Oryza sativa Indica Group [Kumar 2013]
- S4S5K3; Gossypium hirsutum [Wang 2016c]
- SIP2 (F8THZ4); Lotus japonicus [Chen 2012]
- skh1 (Q9Y884); Schizosaccharomyces pombe [Loewith 2000, Sugiura 1999]
- STE7 (P06784); Saccharomyces cerevisiae [Cairns 1992, Delaveau 1996, Teague 1986, Zheng 1994]
- STE7 (P0CY25); Candida albicans [Clark 1995, Singh 1997]
- Tb10.70.1800 (Q38B76); Trypanosoma brucei, Trypanosoma brucei 927/4 GUTat10.1 [Kugeratski 2018]
- Tb10.70.1800 (Q38B76), Tb03.48K5.570;Tb927.3.4860 (Q582P9); Trypanosoma brucei brucei, Trypanosoma brucei brucei 927/4 [Jensen 2011]
- wis1 (P33886); Schizosaccharomyces pombe [Warbrick 1991]

Natural substrates and products:
- Arabidopsis thaliana mitogen-activated protein kinase kinase MKK1 is implicated in biotic and abiotic stress responses as part of a signaling cascade including MEKK1 and MPK4, MKK1 and MKK2 function upstream of MPK4, overview. The mkk1/2 double mutant is similar to the mpk4 mutant, as both: (1) are dark green dwarves with curled leaves, (2) constitutively overproduce salicylic acid and exhibit enhanced resistance to biotrophic pathogens and insensitivity to JA, and (3) have enhanced basal expression of PR1 and other SA-dependent defense genes; Arabidopsis thaliana [Qiu 2008]
- Arabidopsis thaliana mitogen-activated protein kinase kinase MKK2 is implicated in biotic and abiotic stress responses as part of a signaling cascade including MEKK1 and MPK4, MKK1 and MKK2 function upstream of MPK4, overview. mkk2 single mutants appear morphologically normal, the mkk1/2 double mutant is similar to the mpk4 mutant, as both: (1) are dark green dwarves with curled leaves, (2) constitutively overproduce salicylic acid and exhibit enhanced resistance to biotrophic pathogens and insensitivity to JA, and (3) have enhanced basal expression of PR1 and other SA-dependent defense genes; Arabidopsis thaliana [Qiu 2008]
- GhMKK3 interacts with GhMPK7, a typical C group MAPK member, and GhPIP1 potein. GhMPK7 is phosphorylated by GhMKK3 in protoplasts; Gossypium hirsutum [Wang 2016c]
- MAP kinase kinase 1 is regulated by salt and drought stresses, differential expression, overview; Oryza sativa [Kumar 2008]
- MAP kinase kinase 10-2 is regulated only by cold stress, differential expression, overview; Oryza sativa [Kumar 2008]
- MAP kinase kinase 6 is strongly regulated by cold and salt stresses, differential expression, overview; Oryza sativa [Kumar 2008]
- MAP kinase kinases 4 is strongly regulated by cold and salt stresses, differential expression, overview; Oryza sativa [Kumar 2008]
- MEK1/2 are involved in the mitogen-activated protein kinase signaling pathway and in cancer tumorigenesis; Homo sapiens [Wallace 2006]
- MKK3 positively regulates PR gene expression and plays a role in defense against Pst DC3000. MKK3 is an upstream activator of the group C MAPKs MPK1, MPK2, MPK7, and MPK14, overview; Arabidopsis thaliana, Arabidopsis thaliana Col-0 [Doczi 2007]
- MKK4 phosphorylates JNK on Tyr, while MKK7 phosphorylates Thr, and MKK4 and MKK7 together cause dual phosphorylation of JNK thus, optimal activation; Mus musculus [Wang 2012]
- TNF-alpha receptor signaling regulates epithelial cell secretion of inflammation and invasion mediators involving signaling through IkappaB kinase complex 2, IKB, nuclear factor kappaB, extracellular signal-regulated kinase, mitogen-activated protein kinase kinase, p38, and phosphatidylinositol 3-kinase, and Akt1/2. MEK, p38, and IKK inhibitors block TNF-alpha-induced IL-8, IL-6, and GM-CSF secretion and 12z invasion, whereas the PI3K inhibitors do not, overview; Homo sapiens [Grund 2008]
- adenosine-stimulated adrenal steroidogenesis involves the adenosine A2A and A2B receptors and the Janus kinase 2-mitogen-activated protein kinase kinase-extracellular signal-regulated kinase signaling pathway, overview; Rattus norvegicus [Chen 2008]
- enzyme is part of mitogen-activated protein kinase pathways, crosstalk and regulation mechanism, overview; eukaryota [Hunter 1995]
- lithium protection of phencyclidine-induced neurotoxicity and cell death in developing brain: the role of phosphatidylinositol-3 kinase/Akt and mitogen-activated protein kinase kinase/extracellular signal-regulated kinase signaling pathways, overview; Rattus norvegicus [Xia 2008]
- mitogen-activated protein kinase kinase signaling promotes growth and vascularization of fibrosarcoma it is required for growth of fibrosarcoma-derived xenografts, to maintain tumor blood flow, and for vascularization of fibrosarcoma-derived xenografts, and MKK signaling is required for the release of proangiogenic factors from other sarcoma-derived cell lines, overview; Homo sapiens [Ding 2008]
- pro-oncogenic role of mitogen-activated protein kinase kinase 4 in cancer, overview; Homo sapiens [Whitmarsh 2007]
- pro-oncogenic role of mitogen-activated protein kinase kinase 4 in cancer, overview. MKK4 is also involved in the immune system and development of B- and T-cells, as well as in cardiac hypertrophy, overview; Mus musculus [Whitmarsh 2007]
- protein-protein docking of MAPKK and MAPK; Oryza sativa Indica Group [Wankhede 2013]
- regulation and differential expression, overview; Oryza sativa [Kumar 2008]
- role of mitogen-activated protein kinase kinase 4 in cancer, overview. MKK4 is also involved in the immune system and development of B- and T-cells, as well as in cardiac hypertrophy, overview; Rattus norvegicus [Whitmarsh 2007]
- the MEKK-1 is involved in stress-induced cell death of insulin-producing cells and essential in JNK activation, overview; Homo sapiens [Mokhtari 2008]
- the enzyme is involved in the mitogen-activated protein kinase signaling pathway regulating cell dissociation of cancer cells, MEK2 is an invasion-metastasis related factor between highly and weakly invasive cells, occludin acts as antagonist; Mesocricetus auratus [Tan 2004]
- the enzyme is involved in the mitogen-activated protein kinase signaling pathway, pathway induction by neurotrophin stabilizes the axonal growth cone, pathway inhibitor semaphorin 3F induces growth cone collaps in sympathetic neurons and reduction of axonal growth; Rattus norvegicus [Atwal 2003]
- the enzyme is involved in the mitogen-activated protein kinase signaling pathway, which is involved in e.g. activation of Egr-1 and subsequently of c-Fos and cyclin D1 after mechanic injury for induction/regulation of regrowth of smooth vascular cells, vascular smooth muscle cell proliferation plays an important role in pathogenesis of atherosclerosis and post-angioplasty restenosis, overview; Rattus norvegicus [Liang 2006]
- the enzyme is involved in the mitogen-activated protein kinase signaling pathway, which is involved in e.g. formalin-induced inflammatory pain and thermal hyperalgesia, overview; Mus musculus [Karim 2006]
- the enzyme is involved in the mitogen-activated protein kinase signaling pathway, which is linked to the cell cycle machinery, constitutive phosphorylation and activation of the enzyme leads to cell proliferation in choroidal melanoma cells; Homo sapiens [Calipel 2003]
- additional information; comment, then products: the enzyme is involved in the mitogen-activated protein kinase signaling pathway (not stated); Rattus norvegicus [Gil 2003]
- ATP + a protein -> ADP + a phosphoprotein; eukaryota, Saccharomyces cerevisiae, Homo sapiens, Verticillium dahliae, Verticillium dahliae XS11, Arabidopsis thaliana [Hunter 1995, Adams 2001, Zhu 2000, Zheng 2012, Borthakur 2016, Tian 2016, Lampard 2014]
- ATP + BcSak1 -> ADP + phosphorylated BcSak1; Botrytis cinerea, Botrytis cinerea 38B1 [Yan 2010]
- ATP + c-Jun N-terminal kinase -> ADP + phosphorylated c-Jun N-terminal kinase (JNK activation); Homo sapiens, Mus musculus [Uchida 2012]
- ATP + ERK -> ADP + phospho-ERK; Homo sapiens [Ding 2008]
- ATP + ERK -> ADP + phosphorylated ERK (ERK phosphorylation by MEK1/2); Homo sapiens [Wallace 2006]
- ATP + ERK -> ADP + phosphorylated ERK (phosphorylation by MEK activates ERK, which plays a role in pain induction modulating the A-type currents of potassium channels in neurons, ERK plays a central role in nocireceptive sensitization in the spinal cord); Mus musculus [Karim 2006]
- ATP + ERK1 -> ADP + phosphorylated ERK1 (phosphorylation of extracellular signal-regulated kinase 1); Homo sapiens [Ripple 2013]
- ATP + ERK1/2 -> ADP + phosphorylated ERK1/2; Homo sapiens [Chapman 2011]
- ATP + ERK2 -> ADP + phosphorylated ERK2; Homo sapiens [Zheng 2012]
- ATP + ERK2 -> ADP + phosphorylated ERK2 (phosphorylation of extracellular signal-regulated kinase 2); Homo sapiens [Ripple 2013]
- ATP + extracellular regulated kinase 1 -> ADP + phosphorylated extracellular regulated kinase 1; Sus scrofa [Wang 2016a]
- ATP + extracellular regulated kinase 2 -> ADP + phosphorylated extracellular regulated kinase 2; Sus scrofa [Wang 2016a]
- ATP + GhMPK7 -> ADP + phosphorylated GhMPK7; Gossypium hirsutum [Wang 2016c]
- ATP + Janus kinase 2 -> ADP + phospho-Janus kinase 2 (activation); Rattus norvegicus [Chen 2008]
- ATP + JNK -> ADP + JNK phosphate (the enzyme is involved in stress-activated MAP kinase pathways, tumorigenesis, and cancer, physiologic effects, overview); Homo sapiens [Whitmarsh 2007]
- ATP + JNK -> ADP + phopsho-JNK (the enzyme is involved in stress-activated MAP kinase pathways, tumorigenesis, and cancer acting as a metastasis suppressor, overview); Mus musculus [Whitmarsh 2007]
- ATP + JNK -> ADP + phospho-JNK (the enzyme is involved in stress-activated MAP kinase pathways and tumorigenesis, overview); Rattus norvegicus [Whitmarsh 2007]
- ATP + JNK -> ADP + phospho-JNK (the enzyme is involved in stress-activated MAP kinase pathways, tumorigenesis, and cancer acting as a metastasis suppressor, overview); Mus musculus [Whitmarsh 2007]
- ATP + JNK -> ADP + phospho-JNK (the enzyme is involved in stress-activated MAP kinase pathways, tumorigenesis, and cancer, physiologic effects, overview); Homo sapiens [Whitmarsh 2007]
- ATP + JNK -> ADP + phosphorylated JNK (phosphorylation of JNK at the Thr residue located in the activation loop); Mus musculus [Wang 2012]
- ATP + JNK -> ADP + phosphorylated JNK (phosphorylation of JNK at the Tyr residue located in the activation loop); Mus musculus [Wang 2012]
- ATP + MAP kinase -> ADP + phosphorylated MAP kinase (activation of MAP kinase); Arabidopsis thaliana [Lee 2015]
- ATP + MAP kinase -> ADP + phosphorylated MAP kinase (the enzyme is involved in the mitogen-activated protein kinase signaling pathway important for e.g. flagellar length control, the enzyme is involved in differentiation of the parasite and is important for virulence and infection of human peritoneal macrophages); Leishmania mexicana [Kuhn 2005]
- ATP + MAPK -> ADP + phosphorylated MAPK; Rattus norvegicus [Maharjan 2010]
- ATP + MAPK -> ADP + phosphorylated MAPK (MAPK activation); eukaryota [Hunter 1995]
- ATP + MPK-7 -> ADP + phospho-MPK-7 (MKK3 interacts with MPK7 in planta); Arabidopsis thaliana, Arabidopsis thaliana Col-0 [Doczi 2007]
- ATP + myelin basic protein -> ADP + phosphorylated myelin basic protein (Pfnek3 phosphorylates MBP on threonine, but not serine residues); Plasmodium falciparum [Low 2012]
- ATP + MyoD -> ADP + phospharylated MyoD (phosphorylation at Tyr156, activated MEK1 associates with MyoD); Homo sapiens [Jo 2011]
- ATP + p38 -> ADP + p38 phosphate (the enzyme is involved in stress-activated MAP kinase pathways, tumorigenesis, and cancer, physiologic effects, overview); Homo sapiens [Whitmarsh 2007]
- ATP + p38 -> ADP + phospho-p38; Homo sapiens [Ding 2008]
- ATP + p38 -> ADP + phospho-p38 (signal cascade upstream activation by phosphorylation, sorbitol induced activation of p38 in salmon TO cells does not require MKK6a, b or c); Salmo salar [Hansen 2008]
- ATP + p38 -> ADP + phospho-p38 (the enzyme is involved in stress-activated MAP kinase pathways and tumorigenesis, overview); Rattus norvegicus [Whitmarsh 2007]
- ATP + p38 -> ADP + phospho-p38 (the enzyme is involved in stress-activated MAP kinase pathways, tumorigenesis, and cancer acting as a metastasis suppressor, overview); Mus musculus [Whitmarsh 2007]
- ATP + p38 -> ADP + phospho-p38 (the enzyme is involved in stress-activated MAP kinase pathways, tumorigenesis, and cancer, physiologic effects, overview); Homo sapiens [Whitmarsh 2007]
- ATP + p38alpha -> ADP + phosphorylated p38alpha (MKK6 phosphorylates p38 MAPK on Thr180 and Tyr182, the sites of phosphorylation that activate p38 MAPK); Homo sapiens [Zheng 2012]
- ATP + Pfmap2 -> ADP + phosphorylated Pfmap2 (the enzyme phosphorylates its potential in vivo Pfmap2 substrate largely on Thr290); Plasmodium falciparum [Low 2012]
- ATP + protein -> ADP + phosphoprotein; Homo sapiens, Rattus norvegicus [Derijard 1995, Teo 1995]
- ATP + protein -> ADP + phosphoprotein (ASK1 may be a key element in the mechanism of stress-induced and cytokine-induced apoptosis); Homo sapiens [Ichijo 1997]
- ATP + protein -> ADP + phosphoprotein (Hst7 activates the mating pathway even in the absence of upstream signaling components including the Ste7 regulator Ste11, elevates the basal level of the pheromone-inducible FUS1 gene, and amplifies the pseudohyphal growth response in diploid cells); Candida albicans [Clark 1995]
- ATP + protein -> ADP + phosphoprotein (MAPKKK5 may be an upstream activator of MKK4 in the c-Jun N-terminal kinase pathway); Homo sapiens [Wang 1996]
- ATP + protein -> ADP + phosphoprotein (MEK6 is a member of the p38 kinase cascade and efficiently phosphorylates p38, induces phosphorylation of ATF2 by p38 but does not phosphorylate ATF2 directly); Homo sapiens [Stein 1996]
- ATP + protein -> ADP + phosphoprotein (MEKK 2 preferentially activates JNK); Mus musculus [Blank 1996]
- ATP + protein -> ADP + phosphoprotein (MEKK 3 preferentially activates p42/44MAPK); Mus musculus [Blank 1996]
- ATP + protein -> ADP + phosphoprotein (MEKK3 regulates the SAPK and the ERK pathway directly); Homo sapiens [Ellinger-Ziegelbauer 1997]
- ATP + protein -> ADP + phosphoprotein (MKK1 and MKK2 function in a signal transduction pathway involving the protein kinases encoded by PKC1, BCK1, and MPK1. The site of action for MKK1 and MKK2 is between BCK1 and MPK1); Saccharomyces cerevisiae [Irie 1993]
- ATP + protein -> ADP + phosphoprotein (MKK4 may participate in a tumor suppressive signaling pathway distinct from DPC4, p16, p53, and BRCA2. The enzyme is a component of a stress and cytokine-induced signal transduction pathway involving MAPK proteins, additional role for MKK4 in tumor suppression); Homo sapiens [Su 1998]
- ATP + protein -> ADP + phosphoprotein (Pek1, in its unphosphorylated form, acts as a potent negative regulator of Pmk1 MAPK signalling. Mkh1, an upstream MAPKK kinase, converts Pek1 from being an inhibitor to an activator. Pek1 has a dual stimulatory and inhibitory function which depends on its phosphorylation state); Schizosaccharomyces pombe [Sugiura 1999]
- ATP + protein -> ADP + phosphoprotein (Spg1p is a key element in controlling the onset of septum formation that acts through the Cdc7p kinase); Schizosaccharomyces pombe [Schmidt 1997]
- ATP + protein -> ADP + phosphoprotein (byr1 is an important gene in the sexual differentiation pathway and at least part of ras1 function is to act directly or indirectly through byr1 to modulate protein phosphorylation); Schizosaccharomyces pombe [Nadin-Davis 1988]
- ATP + protein -> ADP + phosphoprotein (dosage-dependent regulator of mitosis in Schizosaccharomyces pombe); Schizosaccharomyces pombe [Warbrick 1991]
- ATP + protein -> ADP + phosphoprotein (enzyme is involved in independent human MAP-kinase signal transduction pathway); Homo sapiens [Derijard 1995]
- ATP + protein -> ADP + phosphoprotein (enzyme is involved in the response of haploid yeast cells to peptide mating pheromones); Saccharomyces cerevisiae [Cairns 1992]
- ATP + protein -> ADP + phosphoprotein (enzyme is involved on MAPK signal transduction pathway); Mus musculus, Homo sapiens [Duesbery 1998]
- ATP + protein -> ADP + phosphoprotein (enzyme is the major activator for p38); Mus musculus, Homo sapiens [Moriguchi 1996a]
- ATP + protein -> ADP + phosphoprotein (enzyme plays a key role in initiation of septum formation and cytokinesis in fission yeast, p120cdc7 interacts with the cdc11 protein in the control of septation); Schizosaccharomyces pombe [Fankhauser 1994]
- ATP + protein -> ADP + phosphoprotein (mek-2 acts between lin-45 raf and sur-1/mpk-1 in a signal transduction pathway used in the control of vulval differentiation and other developmental events); Caenorhabditis elegans [Wu 1995]
- ATP + protein -> ADP + phosphoprotein (possible role for ASK1 in tissue development during embryogenesis as well as cytokine-induced apoptosis); Mus musculus [Tobiume 1997]
- ATP + protein -> ADP + phosphoprotein (sequences located in the N-terminus of MEK5 may be important in coupling GTPase signaling molecules to the MEK5 protein kinase cascade); Homo sapiens [Zhou 1995]
- ATP + protein -> ADP + phosphoprotein (the enzyme functions as a direct upstream activator for a presumed MAP kinase homolog in each signal transduction pathway involved in the regulation of cell cycle progression or cellular responses to extracellular signals); Xenopus laevis [Kosako 1993]
- ATP + protein -> ADP + phosphoprotein (the enzyme functions in a novel Drosophila MAPK pathway, controlling puckered expression and morphogenetic activity of the dorsal epidermis); Drosophila melanogaster [Glise 1995]
- ATP + protein -> ADP + phosphoprotein (the enzyme is a component of the mkh1 signaling pathway. Mkh1, Skh1 and Spm1 constitute a MAPK cascade in Schizosaccharomyces pombe); Schizosaccharomyces pombe [Loewith 2000]

References:
[Hunter 1995] Hunter, T. Protein kinases and phosphatases: the yin and yang of protein phosphorylation and signaling (1995), Cell, 80, 225-236.
[Adams 2001] Adams, J.A. Kinetic and catalytic mechanisms of protein kinases (2001), Chem. Rev., 101, 2271-2290.
[Brewster 1993] Brewster, J.L.; de Valoir, T.; Dwyer, N.D.; Winter, E.; Gustin, M.C. An osmosensing signal transduction pathway in yeast (1993), Science, 259, 1760-1763.
[Derijard 1995] Derijard, B.; Raingeaud, J.; Barrett, T.; Wu, I.H.; Han, J.; Ulevitch, R.J.; Davis, R.J. Independent human MAP-kinase signal transduction pathways defined by MEK and MKK isoforms (1995), Science, 267, 682-685.
[Zhou 1995] Zhou, G.; Bao, Z.Q.; Dixon, J.E. Components of a new human protein kinase signal transduction pathway (1995), J. Biol. Chem., 270, 12665-12669.
[Moriguchi 1996a] Moriguchi, T.; Toyoshima, F.; Gotoh, Y.; Iwamatsu, A.; et al. Purification and identification of a major activator for p38 from osmotically shocked cells. Activation of mitogen-activated protein kinase kinase 6 by osmotic shock, tumor necrosis factor-alpha, and H2O2 (1996), J. Biol. Chem., 271, 26981-26988.
[Tobiume 1997] Tobiume, K.; Inage, T.; Takeda, K.; Enomoto, S.; Miyazono, K.; Ichijo, H. Molecular cloning and characterization of the mouse apoptosis signal-regulating kinase 1 (1997), Biochem. Biophys. Res. Commun., 239, 905-910.
[Cairns 1992] Cairns, B.R.; Ramer, S.W.; Kornberg, R.D. Order of action of components in the yeast pheromone response pathway revealed with a dominant allele of the STE11 kinase and the multiple phosphorylation of the STE7 kinase (1992), Genes Dev., 6, 1305-1318.
[Delaveau 1996] Delaveau, T.; Blugeon, C.; Jacq, C.; Perea, J. Analysis of a 23 kb region on the left arm of yeast chromosome IV (1996), Yeast, 12, 1587-1592.
[Teague 1986] Teague, M.A.; Chaleff, D.T.; Errede, B. Nucleotide sequence of the yeast regulatory gene STE7 predicts a protein homologous to protein kinases (1986), Proc. Natl. Acad. Sci. USA, 83, 7371-7375.
[Zheng 1994] Zheng, C.F.; Guan, K.L. Activation of MEK family kinases requires phosphorylation of two conserved Ser/Thr residues (1994), EMBO J., 13, 1123-1131.
[Boguslawski 1987] Boguslawski, G.; Polazzi, J.O. Complete nucleotide sequence of a gene conferring polymyxin B resistance on yeast: similarity of the predicted polypeptide to protein kinases (1987), Proc. Natl. Acad. Sci. USA, 84, 5848-5852.
[Cziepluch 1996] Cziepluch, C.; Kordes, E.; Pujol, A.; Jauniaux, J.C. Sequencing analysis of a 40.2 kb fragment of yeast chromosome X reveals 19 open reading frames including URA2 (5' end), TRK1, PBS2, SPT10, GCD14, RPE1, PHO86, NCA3, ASF1, CCT7, GZF3, two tRNA genes, three remnant delta elements and a Ty4 transposon (1996), Yeast, 12, 1471-1474.
[Maeda 1995] Maeda, T.; Takekawa, M.; Saito, H. Activation of yeast PBS2 MAPKK by MAPKKKs or by binding of an SH3-containing osmosensor (1995), Science, 269, 554-558.
[Nadin-Davis 1988] Nadin-Davis, S.A.; Nasim, A. A gene which encodes a predicted protein kinase can restore some functions of the ras gene in fission yeast (1988), EMBO J., 7, 985-993.
[Duesbery 1998] Duesbery, N.S.; Webb, C.P.; Leppla, S.H.; Gordon, V.M.; Klimpel, K.R.; Copeland, T.D.; Ahn, N.G.; Oskarsson, M.K.; Fukasawa, K.; Paull, K.D.; Vande Woude, G.F. Proteolytic inactivation of MAP-kinase-kinase by anthrax lethal factor (1998), Science, 280, 734-737.
[Irie 1993] Irie, K.; Takase, M.; Lee, K.S.; Levin, D.E.; Araki, H.; Matsumoto, K.; Oshima, Y. MKK1 and MKK2, which encode Saccharomyces cerevisiae mitogen-activated protein kinase-kinase homologs, function in the pathway mediated by protein kinase C (1993), Mol. Cell. Biol., 13, 3076-3083.
[Warbrick 1991] Warbrick, E.; Fantes, P.A. The wis1 protein kinase is a dosage-dependent regulator of mitosis in Schizosaccharomyces pombe (1991), EMBO J., 10, 4291-4299.
[Fankhauser 1994] Fankhauser, C.; Simanis, V. The cdc7 protein kinase is a dosage dependent regulator of septum formation in fission yeast (1994), EMBO J., 13, 3011-3019.
[Schmidt 1997] Schmidt, S.; Sohrmann, M.; Hofmann, K.; Woollard, A.; Simanis, V. The Spg1p GTPase is an essential, dosage-dependent inducer of septum formation in Schizosaccharomyces pombe (1997), Genes Dev., 11, 1519-1534.
[Su 1998] Su, G.H.; Hilgers, W.; Shekher, M.C.; Tang, D.J.; Yeo, C.J.; Hruban, R.H.; Kern, S.E. Alterations in pancreatic, biliary, and breast carcinomas support MKK4 as a genetically targeted tumor suppressor gene (1998), Cancer Res., 58, 2339-2342.
[Clark 1995] Clark, K.L.; Feldmann, P.J.; Dignard, D.; Larocque, R.; Brown, A.J.; Lee, M.G.; Thomas, D.Y.; Whiteway, M. Constitutive activation of the Saccharomyces cerevisiae mating response pathway by a MAP kinase kinase from Candida albicans (1995), Mol. Gen. Genet., 249, 609-621.
[Singh 1997] Singh, P.; Ghosh, S.; Datta, A. A novel MAP-kinase kinase from Candida albicans (1997), Gene, 190, 99-104.
[Stein 1996] Stein, B.; Brady, H.; Yang, M.X.; Young, D.B.; Barbosa, M.S. Cloning and characterization of MEK6, a novel member of the mitogen-activated protein kinase kinase cascade (1996), J. Biol. Chem., 271, 11427-11433.
[Kosako 1993] Kosako, H.; Nishida, E.; Gotoh, Y. cDNA cloning of MAP kinase kinase reveals kinase cascade pathways in yeasts to vertebrates (1993), EMBO J., 12, 787-794.
[Wu 1995] Wu, Y.; Han, M.; Guan, K.L. MEK-2, a Caenorhabditis elegans MAP kinase kinase, functions in Ras-mediated vulval induction and other developmental events (1995), Genes Dev., 9, 742-755.
[Glise 1995] Glise, B.; Bourbon, H.; Noselli, S. hemipterous encodes a novel Drosophila MAP kinase kinase, required for epithelial cell sheet movement (1995), Cell, 83, 451-461.
[Blank 1996] Blank, J.L.; Gerwins, P.; Elliott, E.M.; Sather, S.; Johnson, G.L. Molecular cloning of mitogen-activated protein/ERK kinase kinases (MEKK) 2 and 3. Regulation of sequential phosphorylation pathways involving mitogen-activated protein kinase and c-Jun kinase (1996), J. Biol. Chem., 271, 5361-5368.
[Teo 1995] Teo, M.; Manser, E.; Lim, L. Identification and molecular cloning of a p21cdc42/rac1-activated serine/threonine kinase that is rapidly activated by thrombin in platelets (1995), J. Biol. Chem., 270, 26690-26697.
[Ichijo 1997] Ichijo, H.; Nishida, E.; Irie, K.; ten Dijke, P.; Saitoh, M.; Moriguchi, T.; Takagi, M.; Matsumoto, K.; Miyazono, K.; Gotoh, Y. Induction of apoptosis by ASK1, a mammalian MAPKKK that activates SAPK/JNK and p38 signaling pathways (1997), Science, 275, 90-94.
[Wang 1996] Wang, X.S.; Diener, K.; Jannuzzi, D.; Trollinger, D.; Tan, T.H.; Lichenstein, H.; Zukowski, M.; Yao, Z. Molecular cloning and characterization of a novel protein kinase with a catalytic domain homologous to mitogen-activated protein kinase kinase kinase (1996), J. Biol. Chem., 271, 31607-31611.
[Ellinger-Ziegelbauer 1997] Ellinger-Ziegelbauer, H.; Brown, K.; Kelly, K.; Siebenlist, U. Direct activation of the stress-activated protein kinase (SAPK) and extracellular signal-regulated protein kinase (ERK) pathways by an inducible mitogen-activated protein Kinase/ERK kinase kinase 3 (MEKK) derivative (1997), J. Biol. Chem., 272, 2668-2674.
[Nagase 1999] Nagase, T.; Ishikawa, K.; Kikuno, R.; Hirosawa, M.; Nomura, N.; Ohara, O. Prediction of the coding sequences of unidentified human genes. XV. The complete sequences of 100 new cDNA clones from brain which code for large proteins in vitro (1999), DNA Res., 6, 337-345.
[Loewith 2000] Loewith, R.; Hubberstey, A.; Young, D. Skh1, the MEK component of the mkh1 signaling pathway in Schizosaccharomyces pombe (2000), J. Cell Sci., 113, 153-160.
[Sugiura 1999] Sugiura, R.; Toda, T.; Dhut, S.; Shuntoh, H.; Kuno, T. The MAPK kinase Pek1 acts as a phosphorylation-dependent molecular switch (1999), Nature, 399, 479-483.
[Zhu 2000] Zhu, H.; Klemic, J.F.; Chang, S.; Bertone, P.; Casamayor, A.; Klemic, K.G.; Smith, D.; Gerstein, M.; Reed, M.A.; Snyder, M. Analysis of yeast protein kinases using protein chips (2000), Nat. Genet., 26, 283-289.
[Gil 2003] Gil, C.; Chaib-Oukadour, I.; Aguilera, J. C-terminal fragment of tetanus toxin heavy chain activates Akt and MEK/ERK signalling pathways in a Trk receptor-dependent manner in cultured cortical neurons (2003), Biochem. J., 373, 613-620.
[Liang 2006] Liang, K.W.; Ting, C.T.; Yin, S.C.; Chen, Y.T.; Lin, S.J.; Liao, J.K.; Hsu, S.L. Berberine suppresses MEK/ERK-dependent Egr-1 signaling pathway and inhibits vascular smooth muscle cell regrowth after in vitro mechanical injury (2006), Biochem. Pharmacol., 71, 806-817.
[Calipel 2003] Calipel, A.; Lefevre, G.; Pouponnot, C.; Mouriaux, F.; Eychene, A.; Mascarelli, F. Mutation of B-Raf in human choroidal melanoma cells mediates cell proliferation and transformation through the MEK/ERK Pathway (2003), J. Biol. Chem., 278, 42409-42418.
[Wallace 2006] Wallace, E.M.; Lyssikatos, J.; Blake, J.F.; Seo, J.; Yang, H.W.; Yeh, T.C.; Perrier, M.; Jarski, H.; Marsh, V.; Poch, G.; Livingston, M.G.; Otten, J.; Hingorani, G.; Woessner, R.; Lee, P.; Winkler, J.; Koch, K. Potent and selective mitogen-activated protein kinase kinase (MEK) 1,2 inhibitors. 4-(4-Bromo-2-fluorophenylamino)-1-methylpyridin-2(1H)-ones (2006), J. Med. Chem., 49, 441-444.
[Atwal 2003] Atwal, J.K.; Singh, K.K.; Tessier-Lavigne, M.; Miller, F.D.; Kaplan, D.R. Semaphorin 3F antagonizes neurotrophin-induced phosphatidylinositol 3-kinase and mitogen-activated protein kinase kinase signaling: a mechanism for growth cone collapse (2003), J. Neurosci., 23, 7602-7609.
[Kuhn 2005] Kuhn, D.; Wiese, M. LmxPK4, a mitogen-activated protein kinase kinase homologue of Leishmania mexicana with a potential role in parasite differentiation (2005), Mol. Microbiol., 56, 1169-1182.
[Karim 2006] Karim, F.; Hu, H.J.; Adwanikar, H.; Kaplan, D.R.; Gereau, R.W.T. Impaired inflammatory pain and thermal hyperalgesia in mice expressing neuron-specific dominant negative mitogen activated protein kinase kinase (MEK) (2006), Mol. Pain, 2, 2.
[Tan 2004] Tan, X.; Tamori, Y.; Egami, H.; Ishikawa, S.; Kurizaki, T.; Takai, E.; Hirota, M.; Ogawa, M. Analysis of invasion-metastasis mechanism in pancreatic cancer: involvement of tight junction transmembrane protein occludin and MEK/ERK signal transduction pathway in cancer cell dissociation (2004), Oncol. Rep., 11, 993-998.
[Whitmarsh 2007] Whitmarsh, A.J.; Davis, R.J. Role of mitogen-activated protein kinase kinase 4 in cancer (2007), Oncogene, 26, 3172-3184.
[Doczi 2007] Doczi, R.; Brader, G.; Pettko-Szandtner, A.; Rajh, I.; Djamei, A.; Pitzschke, A.; Teige, M.; Hirt, H. The Arabidopsis mitogen-activated protein kinase kinase MKK3 is upstream of group C mitogen-activated protein kinases and participates in pathogen signaling (2007), Plant Cell, 19, 3266-3279.
[Mokhtari 2008] Mokhtari, D.; Myers, J.W.; Welsh, N. The MAPK kinase kinase-1 is essential for stress-induced pancreatic islet cell death (2008), Endocrinology, 149, 3046-3053.
[Hansen 2008] Hansen, T.E.; Puntervoll, P.; Seternes, O.M.; J?rgensen, J.B. Atlantic salmon possess three mitogen activated protein kinase kinase 6 paralogs responding differently to stress (2008), FEBS J., 275, 4887-4902.
[Chen 2008] Chen, Y.C.; Huang, S.H.; Wang, S.M. Adenosine-stimulated adrenal steroidogenesis involves the adenosine A2A and A2B receptors and the Janus kinase 2-mitogen-activated protein kinase kinase-extracellular signal-regulated kinase signaling pathway (2008), Int. J. Biochem. Cell Biol., 40, 2815-2825.
[Xia 2008] Xia, Y.; Wang, C.Z.; Liu, J.; Anastasio, N.C.; Johnson, K.M. Lithium protection of phencyclidine-induced neurotoxicity in developing brain: the role of phosphatidylinositol-3 kinase/Akt and mitogen-activated protein kinase kinase/extracellular signal-regulated kinase signaling pathways (2008), J. Pharmacol. Exp. Ther., 326, 838-848.
[Ding 2008] Ding, Y.; Boguslawski, E.A.; Berghuis, B.D.; Young, J.J.; Zhang, Z.; Hardy, K.; Furge, K.; Kort, E.; Frankel, A.E.; Hay, R.V.; Resau, J.H.; Duesbery, N.S. Mitogen-activated protein kinase kinase signaling promotes growth and vascularization of fibrosarcoma (2008), Mol. Cancer Ther., 7, 648-658.
[Grund 2008] Grund, E.M.; Kagan, D.; Tran, C.A.; Zeitvogel, A.; Starzinski-Powitz, A.; Nataraja, S.; Palmer, S.S. Tumor necrosis factor-alpha regulates inflammatory and mesenchymal responses via mitogen-activated protein kinase kinase, p38, and nuclear factor kappaB in human endometriotic epithelial cells (2008), Mol. Pharmacol., 73, 1394-1404.
[Qiu 2008] Qiu, J.L.; Zhou, L.; Yun, B.W.; Nielsen, H.B.; Fiil, B.K.; Petersen, K.; Mackinlay, J.; Loake, G.J.; Mundy, J.; Morris, P.C. Arabidopsis mitogen-activated protein kinase kinases MKK1 and MKK2 have overlapping functions in defense signaling mediated by MEKK1, MPK4, and MKS1 (2008), Plant Physiol., 148, 212-222.
[Kumar 2008] Kumar, K.; Rao, K.P.; Sharma, P.; Sinha, A.K. Differential regulation of rice mitogen activated protein kinase kinase (MKK) by abiotic stress (2008), Plant Physiol. Biochem., 46, 891-897.
[Maharjan 2010] Maharjan, S.; Serova, L.I.; Sabban, E.L. Membrane-initiated estradiol signaling increases tyrosine hydroxylase promoter activity with ERalpha in PC12 cells (2010), J. Neurochem., 112, 42-55.
[Zheng 2012] Zheng, L.S.; Zhang, Y.Y.; Wu, J.W.; Wu, Z.; Zhang, Z.Y.; Wang, Z.X. A continuous spectrophotometric assay for mitogen-activated protein kinase kinases (2012), Anal. Biochem., 421, 191-197.
[Borthakur 2016] Borthakur, G.; Popplewell, L.; Boyiadzis, M.; Foran, J.; Platzbecker, U.; Vey, N.; Walter, R.B.; Olin, R.; Raza, A.; Giagounidis, A.; Al-Kali, A.; Jabbour, E.; Kadia, T.; Garcia-Manero, G.; Bauman, J.W.; Wu, Y.; Liu, Y.; Schramek, D.; Cox, D.S.; Wissel, P.; Kantarjian, H. Activity of the oral mitogen-activated protein kinase kinase inhibitor trametinib in RAS-mutant relapsed or refractory myeloid malignancies (2016), Cancer, 122, 1871-1879.
[Low 2012] Low, H.; Chua, C.S.; Sim, T.-S. Plasmodium falciparum possesses a unique dual-specificity serine/threonine and tyrosine kinase, Pfnek3 (2012), Cell. Mol. Life Sci., 69, 1523-1535.
[Jensen 2011] Jensen, B.C.; Kifer, C.T.; Parsons, M. Trypanosoma brucei: two mitogen activated protein kinase kinases are dispensable for growth and virulence of the bloodstream form (2011), Exp. Parasitol., 128, 250-255.
[Chapman 2011] Chapman, M.S.; Miner, J.N. Novel mitogen-activated protein kinase kinase inhibitors (2011), Expert Opin. Investig. Drugs, 20, 209-220.
[Tian 2016] Tian, L.; Wang, Y.; Yu, J.; Xiong, D.; Zhao, H.; Tian, C. The mitogen-activated protein kinase kinase VdPbs2 of Verticillium dahliae regulates microsclerotia formation, stress response, and plant infection (2016), Front. Microbiol., 7, 1532.
[Yan 2010] Yan, L.; Yang, Q.; Sundin, G.W.; Li, H.; Ma, Z. The mitogen-activated protein kinase kinase BOS5 is involved in regulating vegetative differentiation and virulence in Botrytis cinerea (2010), Fungal Genet. Biol., 47, 753-760.
[Jo 2011] Jo, C.; Cho, S.J.; Jo, S.A. Mitogen-activated protein kinase kinase 1 (MEK1) stabilizes MyoD through direct phosphorylation at tyrosine 156 during myogenic differentiation (2011), J. Biol. Chem., 286, 18903-18913.
[Wang 2012] Wang, J.; Chen, L.; Ko, C.I.; Zhang, L.; Puga, A.; Xia, Y. Distinct signaling properties of mitogen-activated protein kinase kinases 4 (MKK4) and 7 (MKK7) in embryonic stem cell (ESC) differentiation (2012), J. Biol. Chem., 287, 2787-2797.
[Uchida 2012] Uchida, Y.; Osaki, T.; Yamasaki, T.; Shimomura, T.; Hata, S.; Horikawa, K.; Shibata, S.; Todo, T.; Hirayama, J.; Nishina, H. Involvement of stress kinase mitogen-activated protein kinase kinase 7 in regulation of mammalian circadian clock (2012), J. Biol. Chem., 287, 8318-8326.
[Ripple 2013] Ripple, M.; Kim, N.; Springett, R. Acute mitochondrial inhibition by mitogen-activated protein kinase/extracellular signal-regulated kinase kinase (MEK) 1/2 inhibitors regulates proliferation (2013), J. Biol. Chem., 288, 2933-2940.
[Wang 2016a] Wang, J.; Chen, S.; Liao, Y.; Zhang, E.; Feng, S.; Yu, S.; Li, L.F.; He, W.R.; Li, Y.; Luo, Y.; Sun, Y.; Zhou, M.; Wang, X.; Munir, M.; Li, S.; Qiu, H.J. Mitogen-activated protein kinase kinase 2 (MEK2), a novel E2-interacting protein, promotes the growth of classical swine fever virus via attenuation of the JAK-STAT signaling pathway (2016), J. Virol., 90, 10271-10283.
[Lee 2015] Lee, H. Mitogen-activated protein kinase kinase 3 is required for regulation during dark-light transition (2015), Mol. Cells, 38, 651-656.
[Wang 2016c] Wang, C.; Lu, W.; He, X.; Wang, F.; Zhou, Y.; Guo, X.; Guo, X. The cotton mitogen-activated protein kinase kinase 3 functions in drought tolerance by regulating stomatal responses and root growth (2016), Plant Cell Physiol., 57, 1629-1642.
[Chen 2012] Chen, T.; Zhu, H.; Ke, D.; Cai, K.; Wang, C.; Gou, H.; Hong, Z.; Zhang, Z. A MAP kinase kinase interacts with SymRK and regulates nodule organogenesis in Lotus japonicus (2012), Plant Cell, 24, 823-838.
[Lampard 2014] Lampard, G.R.; Wengier, D.L.; Bergmann, D.C. Manipulation of mitogen-activated protein kinase kinase signaling in the Arabidopsis stomatal lineage reveals motifs that contribute to protein localization and signaling specificity (2014), Plant Cell, 26, 3358-3371.
[Duan 2014] Duan, P.; Rao, Y.; Zeng, D.; Yang, Y.; Xu, R.; Zhang, B.; Dong, G.; Qian, Q.; Li, Y. SMALL GRAIN 1, which encodes a mitogen-activated protein kinase kinase 4, influences grain size in rice (2014), Plant J., 77, 547-557.
[Kumar 2014] Kumar, K.; Sinha, A.K. Genome-wide transcriptome modulation in rice transgenic lines expressing engineered mitogen activated protein kinase kinase 6 (2014), Plant Signal. Behav., 9, e28502.
[Wankhede 2013] Wankhede, D.P.; Misra, M.; Singh, P.; Sinha, A.K. Rice mitogen activated protein kinase kinase and mitogen activated protein kinase interaction network revealed by in-silico docking and yeast two-hybrid approaches (2013), PLoS ONE, 8, e65011.
[Kumar 2013] Kumar, K.; Sinha, A.K. Overexpression of constitutively active mitogen activated protein kinase kinase 6 enhances tolerance to salt stress in rice (2013), Rice (N.Y.), 6, 25.
[Luo 2017] Luo, J.; Wang, X.; Feng, L.; Li, Y.; He, J.X. The mitogen-activated protein kinase kinase 9 (MKK9) modulates nitrogen acquisition and anthocyanin accumulation under nitrogen-limiting condition in Arabidopsis (2017), Biochem. Biophys. Res. Commun., 487, 539-544 .
[Kugeratski 2018] Kugeratski, F.G.; Batista, M.; Lima, C.V.P.; Neilson, L.J.; da Cunha, E.S.; de Godoy, L.M.; Zanivan, S.; Krieger, M.A.; Marchini, F.K. Mitogen-activated protein kinase kinase 5 regulates proliferation and biosynthetic processes in procyclic forms of Trypanosoma brucei (2018), J. Proteome Res., 17, 108-118 .